4-hydroxyphenylpyruvate:5-amino-6-(D-ribitylamino)uracil 4-hydroxybenzyltransferase
KEGG reaction R09396

[Equation]
3-(4-Hydroxyphenyl)pyruvate + 5-Amino-6-(1-D-ribitylamino)uracil + 2 S-Adenosyl-L-methionine + H2O <=> 7,8-Didemethyl-8-hydroxy-5-deazariboflavin + 2 L-Methionine + 2 5'-Deoxyadenosine + Oxalate + NH3

[Pathways]
- Methane metabolism
- Microbial metabolism in diverse environments

[Orthologs]
- 7,8-didemethyl-8-hydroxy-5-deazariboflavin synthase (cofG, K11780)
- 5-amino-6-(D-ribitylamino)uracil---L-tyrosine 4-hydroxyphenyl transferase (cofH, K11781)

[Comment]
- radical SAM
